Relations between molecules in a Homo sapiens pathway from INOH.
Pathway Commons derived these pairs by rule from the database's reactions. Any PMIDs belong to those reactions, and may not test the pair. Where INOH names a whole class, such as kinases, every member is listed, tested or not.

MAP2K1 changes the state of MAPK1 [PMID 1330321, 1381507, 3287375, 7559390, 7651428, 7898932 and 983 more]; MAPK3 [PMID 1330321, 1381507, 1835084, 3287375, 7535768, 7559390 and 1109 more].
MAP2K2 changes the state of MAPK1 [PMID 1330321, 1381507, 3287375, 7559390, 7651428, 7898932 and 154 more]; MAPK3 [PMID 1330321, 1381507, 1835084, 3287375, 7535768, 7559390 and 1099 more].
Each of MAPK1, MAPK3 changes the state of ELK1 [PMID 7588619, 7889942, 8007980, 8262053, 8386592, 8477450 and 45 more].
MAP2K1 controls phosphorylation of MAPK1 [PMID 1330321, 1381507, 7559390, 7651428, 7898932, 7992057 and 938 more]; MAPK3 [PMID 1330321, 1381507, 1835084, 7535768, 7559390, 7651428 and 1060 more].
MAP2K2 controls phosphorylation of MAPK1 [PMID 1330321, 1381507, 7559390, 7651428, 7898932, 7992057 and 110 more]; MAPK3 [PMID 1330321, 1381507, 1835084, 7535768, 7559390, 7651428 and 1059 more].
Each of MAPK1, MAPK3 controls phosphorylation of ELK1 [PMID 7588619, 7889942, 8007980, 8262053, 8386592, 8477450 and 42 more].

Genes (5): ELK1, MAP2K1, MAP2K2, MAPK1, MAPK3

Pathway: ERK cascade ( IGF1 signaling pathway )